5-nitro-2-(3-phenylpropylamino)benzoic acid
Xenopus laevis, Comparative Toxicogenomics Database, MeSH C058176

5-nitro-2-(3-phenylpropylamino)benzoic acid results in decreased activity of protein:
- CFTR (PMID 15711774)

5-nitro-2-(3-phenylpropylamino)benzoic acid results in decreased expression of mRNA:
- SCNN1A (PMID 15292045)

Interactions in context:
- Genistein promotes the reaction [5-nitro-2-(3-phenylpropylamino)benzoic acid results in decreased activity of CFTR protein] (PMID 15925323)
- 5-nitro-2-(3-phenylpropylamino)benzoic acid inhibits the reaction [Aldosterone results in increased expression of SCNN1A mRNA] (PMID 16129409)
- 5-nitro-2-(3-phenylpropylamino)benzoic acid inhibits the reaction [Sodium Chloride deficiency results in increased expression of SCNN1A mRNA] (PMID 15292045)
- Apigenin promotes the reaction [5-nitro-2-(3-phenylpropylamino)benzoic acid results in decreased expression of SCNN1A mRNA] (PMID 15292045)
